MNXR144392: reaction in the MetaNetX namespace

Reaction: NADH (MNXM10) + ubiquinone-10 (MNXM1364539) = ubiquinol-2 (MNXM13204) + NAD(+) (MNXM8)
Not balanced or not checked.
Compounds:
- NADH (MNXM10; chebi:57945), C21H27N7O14P2, charge -2, SMILES NC(=O)C1=CN([C@@H]2O[C@H](COP(=O)([O-])OP(=O)([O-])OC[C@H]3O[C@@H](N4C=NC5=C4N=CN=C5N)[C@H](O)[C@@H]3O)[C@@H](O)[C@H]2O)C=CC1
- ubiquinone-10 (MNXM1364539; chebi:46245), C59H90O4, charge 0, SMILES COC1=C(OC)C(=O)C(C/C=C(\C)CC/C=C(\C)CC/C=C(\C)CC/C=C(\C)CC/C=C(\C)CC/C=C(\C)CC/C=C(\C)CC/C=C(\C)CC/C=C(\C)CCC=C(C)C)=C(C)C1=O
- ubiquinol-2 (MNXM13204; chebi:167578), C19H28O4, charge 0, SMILES COC1=C(O)C(C)=C(C/C=C(\C)CCC=C(C)C)C(O)=C1OC
- NAD(+) (MNXM8; chebi:57540), C21H26N7O14P2, charge -1, SMILES NC(=O)C1=CC=C[N+]([C@@H]2O[C@H](COP(=O)([O-])OP(=O)([O-])OC[C@H]3O[C@@H](N4C=NC5=C4N=CN=C5N)[C@H](O)[C@@H]3O)[C@@H](O)[C@H]2O)=C1
EC numbers: 1.6.5

The same reaction in each source database:
- SABIO-RK 13154: NADH + H+ + Ubiquinone-10 = NAD+ + Ubiquinol
